Organism: Homo sapiens

Receptors in cell-cell communication lists:
DCC (Netrin receptor DCC): listed by Baccin 2019 (via LIANA), CellTalkDB, Cellinker (via LIANA), ConnectomeDB2025, EMBRACE (via LIANA), LIANA consensus, LRdb, NicheNet v1, NicheNet v2, OmniPath ligrecextra, Ramilowski 2015, Raredon 2019, connectomeDB2020, iTALK; secreted ligand; inferred from the human pair; literature supported; stimulation; Laminins; PMID 17174565, 19721007
UNC5A (Netrin receptor UNC5A): listed by Baccin 2019 (via LIANA), CellTalkDB, Cellinker (via LIANA), ConnectomeDB2025, EMBRACE (via LIANA), LIANA consensus, LRdb, NicheNet v1, NicheNet v2, OmniPath ligrecextra, Ramilowski 2015, connectomeDB2020, iTALK; secreted ligand; inferred from the human pair; literature supported; stimulation; PMID 17174565, 12598531
UNC5B (Netrin receptor UNC5B): listed by CellChatDB v2, CellPhoneDB v5, ConnectomeDB2025, OmniPath ligrecextra; Netrin signalling; cell-cell contact; Signaling by Netrin; ligand-receptor; PMID 31914695, 18719102
NTRK2 (BDNF/NT-3 growth factors receptor): listed by CellChatDB v2, CellPhoneDB v5, OmniPath ligrecextra; Netrin signalling; cell-cell contact; Signaling by Netrin; ligand-receptor; PMID 34531526
UNC5D (Netrin receptor UNC5D): listed by CellChatDB v2, CellPhoneDB v5, OmniPath ligrecextra; Netrin signalling; cell-cell contact; Signaling by Netrin; ligand-receptor
NEO1 (Neogenin): listed by ConnectomeDB2025, NicheNet v1; predicted; PMID 18719102
H0Y8R2: listed by OmniPath ligrecextra; PMID 17174565
ITGA6 (Integrin alpha-6): listed by ConnectomeDB2025; inferred from the human pair; PMID 21799154
ITGB1 (Integrin beta-1): listed by ConnectomeDB2025; inferred from the human pair; PMID 21799154

Ligand: NTN4
Protein name: Netrin-4